Type: protein
Organism: Homo sapiens

Targets:
- [this protein] up-regulates the activity of CRK by binding. PMID 20603078
- [this protein] up-regulates the activity of CRKL by binding. PMID 20603078
- [this protein] up-regulates MUSK by binding. PMID 23467009

Regulator: DOK7
Identifier: Q18PE1
Protein name: Protein Dok-7